OCA2: pathway-derived functional interactions
Reactome functional interaction network. Organism: Homo sapiens.

OCA2 acts on [activation] TYR.
OCA2 is acted on by [expression control] MYC.
OCA2 is functionally linked, without direction, to [same reaction] SLC45A2.